MNXR133815: catechol 2,3-dioxygenase

Reaction: 2-Hydroxy-5-formyl-muconate semialdehyde (MNXM165930) = 3,4-dihydroxybenzaldehyde (MNXM2779) + O2 (MNXM735438)
Not balanced or not checked.
Compounds:
- 2-Hydroxy-5-formyl-muconate semialdehyde (MNXM165930; sabiorkM:23390)
- 3,4-dihydroxybenzaldehyde (MNXM2779; chebi:50205), C7H6O3, charge 0, SMILES O=CC1=CC=C(O)C(O)=C1
- O2 (MNXM735438; chebi:15379), O2, charge 0, SMILES O=O
EC numbers: 1.13.11.2 (catechol 2,3-dioxygenase)

The same reaction in each source database:
- SABIO-RK 9578: O2 + 4-Formylcatechol = 2-Hydroxy-5-formyl-muconate semialdehyde
